# CDC45+GINS1+GINS2+GINS3+GINS4+MCM2+MCM3+MCM4+MCM5+MCM6
Organism: Homo sapiens
Identifier: complex of O75419_P25205_P33991_P33992_P49736_Q14566_Q14691_Q9BRT9_Q9BRX5_Q9Y248

Regulation collected from pathway and interaction resources:
Signalling regulators without a cited paper, each activates CDC45+GINS1+GINS2+GINS3+GINS4+MCM2+MCM3+MCM4+MCM5+MCM6: CDC45+GINS1+GINS2+GINS3+GINS4+MCM2+MCM3+MCM4+MCM5+MCM6+MCM7+TRAIP [KEGG-MEDICUS]

Intercellular roles and location: intracellular